DAB2IP (DAB2 interacting protein)
Signalling relations curated in SPIKE. Organism: Homo sapiens.

- Member of: RASGAPs (family)
- Interacts with: ALG2 [PMID 17196169]; GSTK1 (IP) [PMID 17353931]; HLA-B (IP) [PMID 17353931]; PLXNA2 (Y2H) [PMID 12421765]; TNFRSF10D (IP) [PMID 17353931]; PHLDA3 (IP) [PMID 17353931]; PTP4A3 (IP) [PMID 17353931]; CHMP4A [PMID 17350572]; IKBKE (IP) [PMID 17353931]; MAP3K5 (Y2H) [PMID 12813029]; SH3GL2 (Y2H) [PMID 17350572]; SH3GL1 (Y2H) [PMID 17350572]